Organism: Homo sapiens
Source: DisGeNet, disease

Members (5):
ADORA2A, ADRA2A, CCKBR, COMT, INS

Category: Panic Disorder